Strategies for Comparing Metabolic Profiles: Implications for the Inference of Biochemical Mechanisms from Metabolomics Data
Strategies for Comparing Metabolic Profiles: Implications for the Inference of Biochemical Mechanisms from Metabolomics Data. Zhen Qi, et al. IEEE/ACM Trans Comput Biol Bioinform. ;14(6):1434-1445. PMC5708160, F1

Purine metabolism consists of a de novo synthesis pathway (red arrows) and a salvage pathway (green arrows) for purine bases. Reactions are represented with arrows. Metabolites are shown in dashed boxes and enzymes are indicated by italics. lists enzyme names and their abbreviations. Chevron arrows point to altered enzymes in human renal cell carcinoma (magenta: activation; blue: inhibition). Regulatory signals are omitted for clarity. Metabolites and their abbreviations are: phosphoribosylpyrophosphate (PRPP), inosine monophosphate (IMP), adenylosuccinate (S-AMP), adenosine + adenosine monophosphate + adenosine diphosphate + adenosine triphosphate (Ado_AMP_ADP_ATP), s-adenosyl-L-methionine (SAM), adenine (Ade), xanthosine monophosphate (XMP), guanosine monophosphate + guanosine diphosphate + guanosine triphosphate (GMP_GDP_GTP), deoxyadenosine + deoxyadenosine monophosphate + deoxyadenosine diphosphate + deoxyadenosine triphosphate (dAdo_dAMP_dADP_dATP), deoxyguanosine monophosphate + deoxyguanosine diphosphate + deoxyguanosine triphosphate (dGMP_dGDP_dGTP), ribonucleic acid (RNA), deoxyribonucleic acid (DNA), hypoxanthine + inosine + deoxyinosine (HX_Ino_dIno), xanthine (Xa), guanine + guanosine + deoxyguanosine (Gua_Guo_dGuo), uric acid (UA), ribose-5-phosphate (R5P).Chevron arrows

Possible Homo sapiens genes, matched automatically to the figure's text: APRT, GMPS, GMPR, ADO, ADA
